GMP biosynthesis in Helicobacter pylori (strain ATCC 700392 / 26695) (Campylobacter pylori)

Class: Purine metabolism

Sub-pathway: GMP from XMP (L-Gln route)
Step 1 of 1: GMP synthase [glutamine-hydrolyzing], gene guaA (HP_0409), UniProt O25165, EC 6.3.5.2
  XMP + L-glutamine + ATP + H2O = GMP + L-glutamate + AMP + diphosphate + 2 H(+) [RHEA:11680]
